Complement cascade and its diverse effects of on alloimmunity and inflammation
Role of Complement Activation in Allograft Inflammation. Nicholas Chun, et al. Curr Transplant Rep. ;6(1):52-59. PMC6822566, F1

Overview of the complement cascade and its diverse effects of on alloimmunity and inflammation. Complement activation can be initiated by the C1q-initiated classical pathway, the MASP-dependent mannose binding lectin (MBL) pathway, and spontaneous activation of the alternative pathway. All three pathways converge at the central amplification loop, which forms C3 convertases that cleave C3 to C3a and C3b, the latter initiating formation of the C5 convertase. Subsequent C5 cleavage yields C5a and C5b, ultimately forming the membrane attack complex (MAC, C5b-9), which activates nucleated cells (e.g. endothelium and parenchyma) and induces cytolysis in non-nucleated cells (e.g. red blood cells, bacteria). The anaphylatoxins C3a and C5a bind their respective receptors on immune and parenchymal cells to induce local inflammation, activate effector T cells, and TREG. C5a/C5aR1 paradoxically activates regulatory myeloid cells required for transplant tolerance in mice. The opsonin C3b and iC3b promote phagocytosis. iC3b also ligates complement receptor 2 (CD21) promoting B cell activation. Complement activation/amplification is restrained on self-cells by several membrane-bound and soluble regulatory proteins. Surface-expressed regulators include decay accelerating factor (DAF or CD55, accelerates the decay of cell-surface assembled C3 convertases), membrane cofactor protein (MCP or CD46, a co-factor for factor I that cleaves C3b to its inactive form, iC3b), and CD59 (protectin, inhibits formation of the MAC). Factor H is a soluble complement regulator that exhibits both decay accelerating and co-factor activity. C1 inhibitor (C1INH) inhibits C1qrs and MBL-MASP complexes, limiting classical pathway and MBL pathway activation, respectively. C1INH: C1 inhibitor; C3 conv: C3 convertase; C5 conv: C5 convertase; DAF: decay accelerating factor (CD55), fB: factor B; fD: factor D; fH: factor H; fI: factor I; MAC: membrane attack complex C5b-9; MBL: mannose-binding lectin; MASP: mannose-associated serine protease; TREG: Regulatory T cell

Automatic matches of the figure's words to Homo sapiens gene names (unchecked): C3, C1S, C2, C5, FH, CD59, CD46
